# CNR1-HCRTR1 complex

Organism: Homo sapiens
Source: CORUM
Cell line: CHO cells
Purification: electron microscopy
Reference: PMID 12690115

Expression of the orexin-1 receptor in the presence of the CB1 receptor in HEK293 cells resulted in both receptors displaying the spontaneous internalization phenotype (PMID: 17015451).

Subunits (2):
- HCRTR1 (hypocretin receptor 1): Orexin/Hypocretin receptor type 1
- CNR1 (cannabinoid receptor 1): Cannabinoid receptor 1

Functions: G protein-coupled receptor signaling pathway; cannabinoid signaling pathway
Drugs: Addition of the CB1 receptor antagonist SR-141716A to cells expressing only the CB1 receptor resulted in re-localization of the receptor to the cell surface. Although SR-141716A has no significant affinity for the orexin-1 receptor, in cells co-expressing the CB1 receptor, the orexin-1 receptor was also re-localized to the cell surface by treatment with SR-141716A. Treatment of cells co-expressing the orexin-1 and CB1 receptors with the orexin-1 receptor antagonist SB-674042 also resulted in re-localization of both receptors to the cell surface (PMID: 17015451).
